MNXR160798: Phosphatidylinositol 4-kinase (16:0/16:1(9Z))

Reaction: Phosphatidylinositol(16:0/16:1(9Z)) + ATP = 1-Phosphatidyl-1D-myo-inositol 4-phosphate(16:0/16:1(9Z)) + ADP
Not balanced or not checked.

The same reaction in each source database:
- BiGG PIP4K_PALM_HDE_c (Phosphatidylinositol 4-kinase (16:0/16:1(9Z))): ADP C10H12N5O10P2 + H+ + 1-Phosphatidyl-1D-myo-inositol 4-phosphate(16:0/16:1(9Z)) = ATP C10H12N5O13P3 + Phosphatidylinositol(16:0/16:1(9Z))
